Pathway figure: Metabolism drives immune cell function
Paper: NK Cell Metabolism and TGFβ – Implications for Immunotherapy. Karen Slattery, et al. Front Immunol. 2019;10:2915. PMC6927492, F1

Caption: Metabolism drives immune cell function. Glucose is metabolized by glycolysis, which is essential for activated NK cells, T cells, B cells, dendritic cells (DCs), M1 macrophages and granulocytes. Pyruvate can be converted to lactate and secreted from the cell or else it can be converted to acetyl CoA which feeds into the TCA cycle. The TCA cycle results in the production of reducing equivalents (NADH, FADH) which feed into the electron transport chain. The electron transport chain uses the electrons supplied by NADH and FADH to pump protons across the inner membrane. This force is then used to drive ATP synthase which makes ATP. Oxphos is important for immune cells when they are at rest, and it is also essential for activated NK cells, T cells, M2 macrophages and B cells. Acetyl CoA can alternatively be supplied by fatty acids—this form of metabolism is important for memory cells, regulatory cells and M2 macrophages. Glutamine can feed into the TCA cycle via glutaminolysis—this pathway is used by T cells and to a lesser extent, NK cells.
